Targets of SSK2
Saccharomyces cerevisiae S288C, Saccharomyces Genome Database

Regulator gene: YNR031C, mitogen-activated protein kinase kinase kinase SSK2

Activated targets (1):
- HOG1 (YLR113W), mitogen-activated protein kinase HOG1: green fluorescent protein immunolocalization, cellular response to heat
